Organism: Mus musculus
Source: CORUM 5.0

Subunits:
- Aph1a
- Ncstn
- Psen1
- Psenen
- Tmed10

Complex: Gamma-secretase complex (Aph1a, Ncstn, Psen1, Psenen, Tmp21)